Hydroperoxy eicosatetraenoic acid biosynthesis: steps and enzymes across species

Class: Lipid metabolism. Curated in 7 organisms.

Members:
- Polyunsaturated fatty acid lipoxygenase ALOX15 (EC 1.13.11.31, 1.13.11.33, 1.13.11.-, 1.13.11.12), 7 proteins: (5Z,8Z,11Z,14Z)-eicosatetraenoate + O2 = (12S)-hydroperoxy-(5Z,8Z,10E,14Z)-eicosatetraenoate; (5Z,8Z,11Z,14Z)-eicosatetraenoate + O2 = (15S)-hydroperoxy-(5Z,8Z,11Z,13E)-eicosatetraenoate; (9Z,12Z)-octadecadienoate + O2 = (13S)-hydroperoxy-(9Z,11E)-octadecadienoate; (5Z,8Z,11Z,14Z)-eicosatetraenoate + 2 O2 = (14R,15S)-dihydroperoxy-(5Z,8Z,10E,12E)-eicosatetraenoate; (5Z,8Z,11Z,14Z)-eicosatetraenoate + 2 O2 = (8S,15S)-dihydroperoxy-(5Z,9E,11Z,13E)-eicosatetraenoate; (14S,15R)-epoxy-(5Z,8Z,11Z)-eicosatrienoate + O2 = (8S)-hydroperoxy-(14S,15R)-epoxy-(5Z,9E,11Z)-eicosatrienoate; (14S,15R)-epoxy-(5Z,8Z,11Z)-eicosatrienoate + O2 = (12S)-hydroperoxy-(14S,15R)-epoxy-(5Z,8Z,10E)-eicosatrienoate; (14R,15S)-epoxy-(5Z,8Z,11Z)-eicosatrienoate + O2 = (5S)-hydroperoxy-(14R,15S)-epoxy-(6E,8Z,11Z)-eicosatrienoate; (14R,15S)-epoxy-(5Z,8Z,11Z)-eicosatrienoate + O2 = (12S)-hydroperoxy-(14R,15S)-epoxy-(5Z,8Z,10E)-eicosatrienoate; (15R)-hydroperoxy-(5Z,8Z,11Z,13E)-eicosatetraenoate = 15-oxo-(5Z,8Z,11Z,13E)-eicosatetraenoate + H2O; (15S)-hydroperoxy-(5Z,8Z,11Z,13E)-eicosatetraenoate = (14S,15S)-epoxy-(5Z,8Z,10E,12E)-eicosatetraenoate + H2O; (12S)-hydroperoxy-(5Z,8Z,10E,14Z)-eicosatetraenoate = (8S)-hydroxy-(11S,12S)-epoxy-(5Z,9E,14Z)-eicosatrienoate; (4Z,7Z,10Z,13Z,16Z)-docosapentaenoate + O2 = 14-hydroperoxy-(4Z,7Z,10Z,12E,16Z)-docosapentaenoate; (7Z,10Z,13Z,16Z,19Z)-docosapentaenoate + O2 = 14-hydroperoxy-(7Z,10Z,12E,16Z,19Z)-docosapentaenoate; (4Z,7Z,10Z,13Z,16Z,19Z)-docosahexaenoate + O2 = (14S)-hydroperoxy-(4Z,7Z,10Z,12E,16Z,19Z)-docosahexaenoate; (4Z,7Z,10Z,13Z,16Z,19Z)-docosahexaenoate + O2 = (17S)-hydroperoxy-(4Z,7Z,10Z,13Z,15E,19Z)-docosahexaenoate; (7S)-hydroperoxy-(4Z,8E,10Z,13Z,16Z,19Z)-docosahexaenoate + O2 = (7S,14S)-dihydroperoxy-(4Z,8E,10Z,12E,16Z,19Z)-docosahexaenoate; (7S)-hydroperoxy-(4Z,8E,10Z,13Z,16Z,19Z)-docosahexaenoate + O2 = (7S,17S)-dihydroperoxy-(4Z,8E,10Z,13Z,15E,19Z)-docosahexaenoate; (4Z,7Z,10Z,13Z,16Z,19Z)-docosahexaenoate + O2 = (11S)-hydroperoxy-(4Z,7Z,9E,13Z,16Z,19Z)-docosahexaenoate; N-(5Z,8Z,11Z,14Z)-eicosatetraenoyl-taurine + O2 = N-(12S)-hydroperoxy-(5Z,8Z,10E,14Z)-eicosatetraenoyl-taurine; N-(5Z,8Z,11Z,14Z)-eicosatetraenoyl-gamma-aminobutanoate + O2 = N-(12S)-hydroperoxy-(5Z,8Z,10E,14Z)-eicosatetraenoyl-gamma-aminobutanoate; N-(5Z,8Z,11Z,14Z)-eicosatetraenoyl-glycine + O2 = N-(12S)-hydroperoxy-(5Z,8Z,10E,14Z)-eicosatetraenoyl-glycine; N-(5Z,8Z,11Z,14Z)-eicosatetraenoyl-L-alanine + O2 = N-(12S)-hydroperoxy-(5Z,8Z,10E,14Z)-eicosatetraenoyl-alanine; N-(5Z,8Z,11Z,14Z)-eicosatetraenoyl-taurine + O2 = N-(15S)-hydroperoxy-(5Z,8Z,11Z,13E)-eicosatetraenoyl-taurine; N-(5Z,8Z,11Z,14Z)-eicosatetraenoyl-gamma-aminobutanoate + O2 = N-(15S)-hydroperoxy-(5Z,8Z,11Z,13E)-eicosatetraenoyl-gamma-aminobutanoate; N-(5Z,8Z,11Z,14Z)-eicosatetraenoyl-glycine + O2 = N-(15S)-hydroperoxy-(5Z,8Z,11Z,13E)-eicosatetraenoyl-glycine; N-(5Z,8Z,11Z,14Z)-eicosatetraenoyl-L-alanine + O2 = N-(15S)-hydroperoxy-(5Z,8Z,11Z,13E)-eicosatetraenoyl-alanine
- Arachidonate 12-lipoxygenase, 12R-type (EC 1.13.11.-), 3 proteins: (5Z,8Z,11Z,14Z)-eicosatetraenoate + O2 = (12R)-hydroperoxy-(5Z,8Z,10E,14Z)-eicosatetraenoate; N-[omega-(9Z,12Z)-octadecadienoyloxy]acyl-beta-D-glucosyl-(1<->1)-octadecasphing-4E-enine + O2 = N-[omega-(9R)-hydroperoxy-(10E,12Z)-octadecadienoyloxy]acyl-beta-D-glucosyl-(1<->1)-octadecasphing-4E-enine; a N-[omega-(9Z,12Z)-octadecadienoyloxy]-acylsphin-4E-enine + O2 = a N-[omega-(9R)-hydroperoxy-(10E,12Z)-octadecadienoyloxy]-acylsphin-4E-enine; (6Z,9Z,12Z)-octadecatrienoate + O2 = 10-hydroperoxy-(6Z,8E,12Z)-octadecatrienoate; (4Z,7Z,10Z,13Z,16Z,19Z)-docosahexaenoate + O2 = 14-hydroperoxy-(4Z,7Z,10Z,12E,16Z,19Z)-docosahexaenoate; (8Z,11Z,14Z)-eicosatrienoate + O2 = (8Z,10E,14Z)-12-hydroperoxyeicosatrienoate; (5Z,8Z,11Z,14Z,17Z)-eicosapentaenoate + O2 = (5Z,7Z,8Z,10E,14Z,17Z)-12-hydroperoxyeicosapentaenoate; (6Z,9Z,12Z)-octadecatrienoate + O2 = 10R-hydroperoxy-(6Z,8E,12Z)-octadecatrienoate; 1-O-methyl-(5Z,8Z,11Z,14Z)-eicosatetraenoate + O2 = 1-O-methyl (5Z,8Z,10E,12R,14Z)-hydroperoxyiecosatetraenoate; 1-O-methyl-(5Z,8Z,11Z,14Z)-eicosatetraenoate + O2 = 1-O-methyl-8-hydroperoxy-(5Z,9E,11Z,14Z)-eicosatetraenoate; 1-O-methyl-(5Z,8Z,11Z,14Z)-eicosatetraenoate + O2 = 1-O-methyl-(8R)-hydroperoxy-(5Z,9E,11Z,14Z)-eicosatrienoate; 1-O-methyl-(9Z,12Z)-octadecadienoate + O2 = 1-O-methyl-(9R)-hydroperoxy-(10E,12Z)-octadecadienoate; 1-O-methyl-20-hydroxy-(5Z,8Z,11Z,14Z)-eicosatetraenoate + O2 = 1-O-methyl-8-hydroperoxy-20-hydroxy-(5Z,9E,11Z,14Z)-eicosatetraenoate; 1-O-methyl-20-hydroxy-(5Z,8Z,11Z,14Z)-eicosatetraenoate + O2 = 1-O-methyl-12-hydroperoxy-20-hydroxy-(5Z,8Z,10E,14Z)-eicosatetraenoate; 1-O-methyl-20-hydroxy-(5Z,8Z,11Z,14Z)-eicosatetraenoate + O2 = 1-O-methyl-9-hydroperoxy-20-hydroxy-(5Z,7E,11Z,14Z)-eicosatetraenoate; 1-O-methyl-(9Z,12Z)-octadecadienoate + O2 = 1-O-methyl-(13S)-hydroperoxy-(9Z,11E)-octadecadienoate
- Polyunsaturated fatty acid lipoxygenase ALOX12 (EC 1.13.11.-, 1.13.11.31, 1.13.11.33), 3 proteins: (5Z,8Z,11Z,14Z)-eicosatetraenoate + O2 = (12S)-hydroperoxy-(5Z,8Z,10E,14Z)-eicosatetraenoate; (9Z,12Z)-octadecadienoate + O2 = (13S)-hydroperoxy-(9Z,11E)-octadecadienoate; 2 leukotriene A4 + O2 + 2 H2O = 2 lipoxin A4; 2 leukotriene A4 + O2 + 2 H2O = 2 lipoxin B4; (5Z,8Z,11Z)-eicosatrienoate + O2 = (12S)-hydroperoxy-(5Z,8Z,10E)-eicosatrienoate; (8Z,11Z,14Z)-eicosatrienoate + O2 = (12S)-hydroperoxy-(8Z,10E,14Z)-eicosatrienoate; (4Z,7Z,10Z,13Z,16Z,19Z)-docosahexaenoate + O2 = (14S)-hydroperoxy-(4Z,7Z,10Z,12E,16Z,19Z)-docosahexaenoate; (7S)-hydroperoxy-(4Z,8E,10Z,13Z,16Z,19Z)-docosahexaenoate + O2 = (7S,14S)-dihydroperoxy-(4Z,8E,10Z,12E,16Z,19Z)-docosahexaenoate; (7S)-hydroperoxy-(4Z,8E,10Z,13Z,16Z,19Z)-docosahexaenoate + O2 = (7S,17S)-dihydroperoxy-(4Z,8E,10Z,13Z,15E,19Z)-docosahexaenoate; (14R,15S)-epoxy-(5Z,8Z,11Z)-eicosatrienoate + O2 = (12S)-hydroperoxy-(14R,15S)-epoxy-(5Z,8Z,10E)-eicosatrienoate; (14S,15R)-epoxy-(5Z,8Z,11Z)-eicosatrienoate + O2 = (12S)-hydroperoxy-(14S,15R)-epoxy-(5Z,8Z,10E)-eicosatrienoate; (5Z,8Z,11Z,14Z)-eicosatetraenoate + O2 = (15S)-hydroperoxy-(5Z,8Z,11Z,13E)-eicosatetraenoate; (14S)-hydroperoxy-(4Z,7Z,10Z,12E,16Z,19Z)-docosahexaenoate = (13S,14S)-epoxy-(4Z,7Z,9E,11E,16Z,19Z)-docosahexaenoate + H2O; N-(5Z,8Z,11Z,14Z)-eicosatetraenoyl-L-alanine + O2 = N-(15S)-hydroperoxy-(5Z,8Z,11Z,13E)-eicosatetraenoyl-alanine; N-(5Z,8Z,11Z,14Z)-eicosatetraenoyl-L-alanine + O2 = N-(12S)-hydroperoxy-(5Z,8Z,10E,14Z)-eicosatetraenoyl-alanine; N-(5Z,8Z,11Z,14Z)-eicosatetraenoyl-gamma-aminobutanoate + O2 = N-(15S)-hydroperoxy-(5Z,8Z,11Z,13E)-eicosatetraenoyl-gamma-aminobutanoate; N-(5Z,8Z,11Z,14Z)-eicosatetraenoyl-gamma-aminobutanoate + O2 = N-(12S)-hydroperoxy-(5Z,8Z,10E,14Z)-eicosatetraenoyl-gamma-aminobutanoate; N-(5Z,8Z,11Z,14Z)-eicosatetraenoyl-glycine + O2 = N-(15S)-hydroperoxy-(5Z,8Z,11Z,13E)-eicosatetraenoyl-glycine; N-(5Z,8Z,11Z,14Z)-eicosatetraenoyl-glycine + O2 = N-(12S)-hydroperoxy-(5Z,8Z,10E,14Z)-eicosatetraenoyl-glycine; N-(5Z,8Z,11Z,14Z)-eicosatetraenoyl-taurine + O2 = N-(12S)-hydroperoxy-(5Z,8Z,10E,14Z)-eicosatetraenoyl-taurine; N-(5Z,8Z,11Z,14Z)-eicosatetraenoyl-taurine + O2 = N-(15S)-hydroperoxy-(5Z,8Z,11Z,13E)-eicosatetraenoyl-taurine; (5Z,8Z,11Z,14Z,17Z)-eicosapentaenoate + O2 = (12S)-hydroperoxy-(5Z,8Z,10E,14Z,17Z)-eicosapentaenoate
- Hydroperoxide isomerase ALOXE3 (EC 4.2.1.152, 5.4.4.7), 3 proteins: a hydroperoxyeicosatetraenoate = a hydroxy-epoxy-eicosatetraenoate; (8S)-hydroperoxy-(5Z,9E,11Z,14Z)-eicosatetraenoate = (10R)-hydroxy-(8S,9S)-epoxy-(5Z,11Z,14Z)-eicosatrienoate; (12R)-hydroperoxy-(5Z,8Z,10E,14Z)-eicosatetraenoate = (8R)-hydroxy-(11R,12R)-epoxy-(5Z,9E,14Z)-eicosatrienoate; (12S)-hydroperoxy-(5Z,8Z,10E,14Z)-eicosatetraenoate = (8R)-hydroxy-(11S,12S)-epoxy-(5Z,9E,14Z)-eicosatrienoate; (12S)-hydroperoxy-(5Z,8Z,10E,14Z)-eicosatetraenoate = (10R)-hydroxy-(11S,12S)-epoxy-(5Z,8Z,14Z)-eicosatrienoate; (15S)-hydroperoxy-(5Z,8Z,11Z,13E)-eicosatetraenoate = (13R)-hydroxy-(14S,15S)-epoxy-(5Z,8Z,11Z)-eicosatrienoate; (13S)-hydroperoxy-(9Z,11E)-octadecadienoate = 11-hydroxy-(12S,13S)-epoxy-(9Z)-octadecenoate; (5S)-hydroperoxy-(6E,8Z,11Z,14Z)-eicosatetraenoate = 7R-hydroxy-5S,6S-epoxy-(8Z,11Z,14Z)-eicosatrienoate; N-[omega-(9R)-hydroperoxy-(10E,12Z)-octadecadienoyloxy]acyl-beta-D-glucosyl-(1<->1)-octadecasphing-4E-enine = a N-[omega-(9R,10R)-epoxy-(13R)-hydroxy-(11E)-octadecenoyloxy]acyl-beta-D-glucosyl-(1<->1)-sphing-4E-enine; a N-[omega-(9R)-hydroperoxy-(10E,12Z)-octadecadienoyloxy]-acylsphin-4E-enine = a N-[omega-(9R,10R)-epoxy-(13R)-hydroxy-(11E)-octadecenoyloxy]-acylsphing-4E-enine; a hydroperoxyeicosatetraenoate = an oxoeicosatetraenoate + H2O; (8R)-hydroperoxy-(5Z,9E,11Z,14Z)-eicosatetraenoate = 8-oxo-(5Z,9E,11Z,14Z)-eicosatetraenoate + H2O; (8S)-hydroperoxy-(5Z,9E,11Z,14Z)-eicosatetraenoate = 8-oxo-(5Z,9E,11Z,14Z)-eicosatetraenoate + H2O; (12R)-hydroperoxy-(5Z,8Z,10E,14Z)-eicosatetraenoate = 12-oxo-(5Z,8Z,10E,14Z)-eicosatetraenoate + H2O; (12S)-hydroperoxy-(5Z,8Z,10E,14Z)-eicosatetraenoate = 12-oxo-(5Z,8Z,10E,14Z)-eicosatetraenoate + H2O; (15S)-hydroperoxy-(5Z,8Z,11Z,13E)-eicosatetraenoate = 15-oxo-(5Z,8Z,11Z,13E)-eicosatetraenoate + H2O; (13S)-hydroperoxy-(9Z,11E)-octadecadienoate = 13-oxo-(9Z,11E)-octadecadienoate + H2O
- Polyunsaturated fatty acid (12S)/(13S)-lipoxygenase, epidermal-type (EC 1.13.11.-, 1.13.11.31), 2 proteins: (5Z,8Z,11Z,14Z)-eicosatetraenoate + O2 = (12S)-hydroperoxy-(5Z,8Z,10E,14Z)-eicosatetraenoate; 1-O-methyl-(9Z,12Z)-octadecadienoate + O2 = 1-O-methyl-(13S)-hydroperoxy-(9Z,11E)-octadecadienoate; (8Z,11Z,14Z)-eicosatrienoate + O2 = (12S)-hydroperoxy-(8Z,10E,14Z)-eicosatrienoate; (5Z,8Z,11Z)-eicosatrienoate + O2 = (12S)-hydroperoxy-(5Z,8Z,10E)-eicosatrienoate; 1-O-methyl-(5Z,8Z,11Z,14Z)-eicosatetraenoate + O2 = 1-O-methyl-(12S)-hydroperoxy-(5Z,8Z,10E,14Z)-eicosatetraenoate; (9Z,12Z)-octadecadienoate + O2 = (13S)-hydroperoxy-(9Z,11E)-octadecadienoate; (4Z,7Z,10Z,13Z,16Z,19Z)-docosahexaenoate + O2 = (14S)-hydroperoxy-(4Z,7Z,10Z,12E,16Z,19Z)-docosahexaenoate
- Polyunsaturated fatty acid lipoxygenase ALOX15B (EC 1.13.11.33, 1.13.11.-), 2 proteins: (5Z,8Z,11Z,14Z)-eicosatetraenoate + O2 = (15S)-hydroperoxy-(5Z,8Z,11Z,13E)-eicosatetraenoate; (9Z,12Z)-octadecadienoate + O2 = 13-hydroperoxy-(9Z,11E)-octadecadienoate; (5S)-hydroxy-(6E,8Z,11Z,14Z)-eicosatetraenoate + O2 = (5S)-hydroxy-(15S)-hydroperoxy-(6E,8Z,11Z,13E)-eicosatetraenoate; (5Z,8Z,11Z,14Z)-eicosatetraenoate + O2 = 5-hydroperoxy-(6E,8Z,11Z,14Z)-eicosatetraenoate; (5S,6R)-dihydroxy-(7E,9E,11Z,14Z)-eicosatetraenoate + O2 = (5S,6R)-dihydroxy-(15S)-hydroperoxy-(7E,9E,11Z,13E)-eicosatetraenoate; (5S)-hydroperoxy-(6E,8Z,11Z,14Z)-eicosatetraenoate + O2 = (5S,15S)-dihydroperoxy-(6E,8Z,11Z,13E)-eicosatetraenoate; 2-(5Z,8Z,11Z,14Z-eicosatetraenoyl)-glycerol + O2 = 2-[15(S)-hydroperoxy-(5Z,8Z,11Z,13E)-eicosatetraenoyl]-glycerol; (8S)-hydroperoxy-(5Z,9E,11Z,14Z)-eicosatetraenoate + O2 = (8S,15S)-dihydroperoxy-(5Z,9E,11Z,13E)-eicosatetraenoate; N-(5Z,8Z,11Z,14Z)-eicosatetraenoyl-L-alanine + O2 = N-(15S)-hydroperoxy-(5Z,8Z,11Z,13E)-eicosatetraenoyl-alanine; N-(5Z,8Z,11Z,14Z)-eicosatetraenoyl-gamma-aminobutanoate + O2 = N-(15S)-hydroperoxy-(5Z,8Z,11Z,13E)-eicosatetraenoyl-gamma-aminobutanoate; N-(5Z,8Z,11Z,14Z)-eicosatetraenoyl-glycine + O2 = N-(15S)-hydroperoxy-(5Z,8Z,11Z,13E)-eicosatetraenoyl-glycine; N-(5Z,8Z,11Z,14Z)-eicosatetraenoyl-taurine + O2 = N-(15S)-hydroperoxy-(5Z,8Z,11Z,13E)-eicosatetraenoyl-taurine; 2-(5Z,8Z,11Z,14Z-eicosatetraenoyl)-glycerol + O2 = 2-[12-hydroperoxy-(5Z,8Z,10E,14Z)-eicosatetraenoyl]-glycerol; 1-octadecanoyl-2-(5Z,8Z,11Z,14Z-eicosatetraenoyl)-sn-glycero-3-phosphocholine + O2 = 1-octadecanoyl-2-(15-hydroperoxy-5Z,8Z,11Z,13E-eicosatetraenoyl)-sn-glycero-3-phosphocholine; a 1-acyl-2-(5Z,8Z,11Z,14Z-eicosatetraenoyl)-sn-glycero-3-phospho-(1D-myo-inositol) + O2 = a 1-acyl-2-(15-hydroperoxy-5Z,8Z,11Z,13E-eicosatetraenoyl)-sn-glycero-3-phospho-(1D-myo-inositol); a 1-acyl-2-(8Z,11Z,14Z-eicosatrienoyl)-sn-glycero-3-phospho-(1D-myo-inositol) + O2 = a 1-acyl-2-(15-hydroperoxy-8Z,11Z,13E-eicosatrienoyl)-sn-glycero-3-phospho-(1D-myo-inositol); 1-octadecanoyl-2-(5Z,8Z,11Z,14Z)-eicosatetraenoyl-sn-glycero-3-phosphoethanolamine + O2 = 1-octadecanoyl-2-(15-hydroperoxy-5Z,8Z,11Z,13E-eicosatetraenoyl)-sn-glycero-3-phosphoethanolamine; 1-octadecanoyl-2-(5Z,8Z,11Z,14Z-eicosatetraenoyl)-sn-glycero-3-phospho-(1D-myo-inositol) + O2 = 1-octadecanoyl-2-(15-hydroperoxy-5Z,8Z,11Z,13E-eicosatetraenoyl)-sn-glycero-3-phospho-(1D-myo-inositol); (8Z,11Z,14Z)-eicosatrienoate + O2 = 15-hydroperoxy-(8Z,11Z,13E)-eicosatrienoate; (7S)-hydroperoxy-(4Z,8E,10Z,13Z,16Z,19Z)-docosahexaenoate + O2 = (7S,17S)-dihydroperoxy-(4Z,8E,10Z,13Z,15E,19Z)-docosahexaenoate; (5Z,8Z,11Z,14Z)-eicosatetraenoate + O2 = 15-hydroperoxy-(5Z,8Z,11Z,13E)-eicosatetraenoate
- Polyunsaturated fatty acid lipoxygenase ALOX8 (EC 1.13.11.-, 1.13.11.58), 1 protein: (9Z,12Z)-octadecadienoate + O2 = (9S)-hydroperoxy-(10E,12Z)-octadecadienoate; (5Z,8Z,11Z,14Z)-eicosatetraenoate + O2 = (8S)-hydroperoxy-(5Z,9E,11Z,14Z)-eicosatetraenoate; (15S)-hydroperoxy-(5Z,8Z,11Z,13E)-eicosatetraenoate + O2 = (8S,15S)-dihydroperoxy-(5Z,9E,11Z,13E)-eicosatetraenoate; (8S)-hydroperoxy-(5Z,9E,11Z,14Z)-eicosatetraenoate + O2 = (8S,15S)-dihydroperoxy-(5Z,9E,11Z,13E)-eicosatetraenoate; 1-octadecanoyl-2-(5Z,8Z,11Z,14Z-eicosatetraenoyl)-sn-glycero-3-phosphocholine + O2 = 1-octadecanoyl-2-(15-hydroperoxy-5Z,8Z,11Z,13E-eicosatetraenoyl)-sn-glycero-3-phosphocholine; a 1-acyl-2-(5Z,8Z,11Z,14Z-eicosatetraenoyl)-sn-glycero-3-phospho-(1D-myo-inositol) + O2 = a 1-acyl-2-(15-hydroperoxy-5Z,8Z,11Z,13E-eicosatetraenoyl)-sn-glycero-3-phospho-(1D-myo-inositol); a 1-acyl-2-(8Z,11Z,14Z-eicosatrienoyl)-sn-glycero-3-phospho-(1D-myo-inositol) + O2 = a 1-acyl-2-(15-hydroperoxy-8Z,11Z,13E-eicosatrienoyl)-sn-glycero-3-phospho-(1D-myo-inositol); (5Z,8Z,11Z,14Z)-eicosatetraenoate + O2 = 9-hydroperoxy-(5Z,7E,11Z,14Z)-eicosatetraenoate; (5Z,8Z,11Z,14Z)-eicosatetraenoate + O2 = 11-hydroperoxy-(5Z,8Z,12E,14Z)-eicosatetraenoate; (8Z,11Z,14Z)-eicosatrienoate + O2 = 15-hydroperoxy-(8Z,11Z,13E)-eicosatrienoate
